Relations of Homo sapiens UBE2E3 in Comparative Toxicogenomics Database, through Pathway Commons
Pathway Commons computed the links between genes from records about chemicals. Many just mean that two genes share a chemical or a treatment in the cited papers.

UBE2E3 has its state changed by AQP7 [PMID 11972053, 32406909]; AQP9 [PMID 11972053, 19341753, 32406909]; AS3MT [PMID 28537708, 32406909]; CTSL [PMID 23968587, 32406909]; GSTO1 [PMID 16930657, 32406909]; PNP [PMID 12928150, 19248796, 32406909]; SLCO1B1 [PMID 16479312, 32406909].
UBE2E3 is affected by 2,3,7,8-tetrachlorodibenzodioxine [PMID 21570461, 22574217]; CGP 52608 [PMID 28238834]; N(alpha)-methyl-L-tryptophan [PMID 31054353]; arsenite(3-) [PMID 32406909]; bisphenol A [PMID 29275510, 31601247, 33376534]; bisphenol F [PMID 31601247]; butanal [PMID 26079696]; crocidolite asbestos [PMID 29523930]; fulvestrant [PMID 31601247]; hydrogen peroxide [PMID 21179406]; irinotecan [PMID 18927307]; ivermectin [PMID 32959892]; lead(0) [PMID 28903495]; obeticholic acid [PMID 27939613]; temozolomide [PMID 31758290]; trichostatin A [PMID 28542535]; valproic acid [PMID 29154799].
UBE2E3 is in a complex with G3BP1; RORA.